# host glycan degradation locus of uncultured bacterium (PUL0104)

Experimentally studied polysaccharide utilization locus (dbCAN-PUL).
Substrate: host glycan
Direction: degradation
Organism: uncultured bacterium
Genome: LR131283.1, 35-30809
Loci: VDS02615.1-VDS02647.1
Evidence: fosmid library screen, lectin binding assay
PMID: 31275257
CAZyme families: CBM67|GH78,CBM93|GH33
Paper: Investigating Host Microbiota Relationships Through Functional Metagenomics. 31275257, Front Microbiol. 2019 Jun 7;10:1286. doi: 10.3389/fmicb.2019.01286. eCollection 2019.

The human Intestinal mucus is formed by glycoproteins, the O- and N-linked glycans which constitute a crucial source of carbon for commensal gut bacteria, especially when deprived of dietary glycans of plant origin. In recent years, a dozen carbohydrate-active enzymes from cultivated mucin degraders have been characterized. But yet, considering the fact that uncultured species predominate in the human gut microbiota, these biochemical data are far from exhaustive. In this study, we used functional metagenomics to identify new metabolic pathways in uncultured bacteria involved in harvesting mucin glycans. First, we performed a high-throughput screening of a fosmid metagenomic library constructed from the ileum mucosa microbiota using chromogenic substrates. The screening resulted in the isolation of 124 clones producing activities crucial in the degradation of human O- and N-glycans, namely sialidases, beta-D-N-acetyl-glucosaminidase, beta-D-N-acetyl-galactosaminidase, and/or beta-D-mannosidase. Thirteen of these clones were selected based on their diversified functional profiles and were further analyzed on a secondary screening. This step consisted of lectin binding assays to demonstrate the ability of the clones to degrade human intestinal mucus. In total, the structural modification of several mucin motifs, sialylated mucin ones in particular, was evidenced for nine clones. Sequencing their metagenomic loci highlighted complex catabolic pathways involving the complementary functions of glycan sensing, transport, hydrolysis, deacetylation, and deamination, which were sometimes associated with amino acid metabolism machinery. These loci are assigned to several Bacteroides and Feacalibacterium species highly prevalent and abundant in the gut microbiome and explain the metabolic flexibility of gut bacteria feeding both on dietary and human glycans.

Genes in order:

VDS02615.1, 180-3533 (-): transporter, TC 1.B.14.6.1
VDS02616.1, 3763-4179 (+): transcription factor, HTH_11,DBD-SUPERFAMILY + 0039939
VDS02617.1, 4236-4772 (+): Mobile element protein
VDS02618.1, 4996-6618 (-): CAZyme, CBM93 + GH33
VDS02619.1, 6634-7017 (-): Protein yjgK
VDS02620.1, 7100-8338 (-): transporter, TC 2.A.1.32.1
VDS02621.1, 8377-9561 (-): N-acylglucosamine 2-epimerase
VDS02622.1, 9572-10489 (-): N-acetylneuraminate lyase
VDS02623.1, 10581-11444 (-): Sialic acid-induced transmembrane protein YjhT(NanM), possible mutarotase
VDS02624.1, 11961-13169 (+): transcription factor, MarR,DBD-SUPERFAMILY + 0043935
VDS02625.1, 13232-13441 (-): transcription factor, HTH_3,DBD-SUPERFAMILY + 0043143
VDS02626.1, 13448-13690 (-): hypothetical protein
VDS02627.1, 13705-14157 (-): hypothetical protein
VDS02628.1, 14169-14816 (-): FIG00403233: hypothetical protein
VDS02629.1, 14833-15405 (-): FIG00403233: hypothetical protein
VDS02630.1, 15434-16303 (-): transporter, TC 9.B.2.1.5
VDS02631.1, 16329-16649 (-): FIG00405022: hypothetical protein
VDS02632.1, 17184-20600 (+): CAZyme, CBM67 + GH78
VDS02633.1, 20681-21574 (-): transcription factor, HTH_AraC,HTH_AraC,DBD-SUPERFAMILY + 0036286,DBD-SUPERFAMILY + 0035607
VDS02634.1, 21549-21710 (-): hypothetical protein
VDS02635.1, 21737-23215 (+): Rhamnulokinase
VDS02636.1, 23222-24475 (+): L-rhamnose isomerase
VDS02637.1, 24541-25551 (+): transporter, TC 2.A.7.6.1
VDS02638.1, 25578-26387 (+): Rhamnulose-1-phosphate aldolase
VDS02639.1, 26420-27574 (+): Lactaldehyde reductase
VDS02640.1, 27795-28700 (-): Serine acetyltransferase
VDS02641.1, 28789-28920 (+): hypothetical protein
VDS02642.1, 29000-31150 (-): 3'-to-5' exoribonuclease RNase R
VDS02643.1, 31299-32201 (+): transporter, TC 2.A.4.7.2
VDS02644.1, 32206-33216 (+): NAD-dependent epimerase/dehydratase family protein
VDS02645.1, 33207-34187 (+): FIG00403590: hypothetical protein
VDS02646.1, 34202-35209 (-): tRNA dihydrouridine synthase B
VDS02647.1, 35277-36548 (+): Collagenase precursor